Enzyme: dTDP-6-deoxy-L-talose 4-dehydrogenase (NADP+)
EC 1.1.1.134
Class: Oxidoreductases > Acting on the CH-OH group of donors > With NAD+ or NADP+ as acceptor
Systematic name: dTDP-6-deoxy-beta-L-talose:NADP+ 4-oxidoreductase
Also called: thymidine diphospho-6-deoxy-L-talose dehydrogenase; TDP-6-deoxy-L-talose dehydrogenase; dTDP-6-deoxy-L-talose dehydrogenase (4-reductase); dTDP-6-deoxy-L-talose:NADP+ 4-oxidoreductase

## Reaction
dTDP-6-deoxy-beta-L-talose + NADP+ = dTDP-4-dehydro-beta-L-rhamnose + NADPH + H+

## Reactions in KEGG
dTDP-6-deoxy-beta-L-talose + NADP+ <=> dTDP-4-dehydro-beta-L-rhamnose + NADPH + H+ (R02776)

## Substrates
dTDP-6-deoxy-beta-L-talose; NADP+

## Products
dTDP-4-dehydro-beta-L-rhamnose; NADPH; H+

## Comment
Oxidation on the 4-position of the hexose moiety takes place only while the substrate is bound to another enzyme that catalyses epimerization at C-3 and C-5.

## History
EC 1.1.1.134 created 1972

## References
Gaugler RW and Gabriel O. Biological mechanisms involved in the formation of deoxy sugars. VII. Biosynthesis of 6-deoxy-L-talose. J Biol Chem 248:6041-9 (1973) PMID:4199258
